Ndufa12 (MGI:MGI:1913664)
Organism: Mus musculus
Type: Gene Ontology causal activity model

Annotated activities:
- Ndufa12 has no recorded molecular function [no data found: GO_REF:0000015]
Other statements:
- Ndufa12 (located in mitochondrion (part of brain)) [high throughput direct assay: PMID 14651853]
- Ndufa12 (located in mitochondrion (part of liver)) [high throughput direct assay: PMID 14651853]
- Ndufa12 (located in mitochondrion (part of metanephros)) [high throughput direct assay: PMID 14651853]
- Ndufa12 (located in mitochondrion) [high throughput direct assay: PMID 18614015]